MNXR171582: reaction in the MetaNetX namespace

Reaction: a cytidine in tRNA (MNXM1090685) + S-adenosyl-L-methionine (MNXM1363767) = an N(3)-methylcytidine in tRNA (MNXM1091147) + S-adenosyl-L-homocysteine (MNXM1102167)
Not balanced or not checked.
Compounds:
- a cytidine in tRNA (MNXM1090685; rheaG:13670)
- S-adenosyl-L-methionine (MNXM1363767; chebi:59789), C15H23N6O5S, charge 1, SMILES C[S+](CC[C@H]([NH3+])C(=O)[O-])C[C@H]1O[C@@H](N2C=NC3=C2N=CN=C3N)[C@H](O)[C@@H]1O
- an N(3)-methylcytidine in tRNA (MNXM1091147; rheaG:15709)
- S-adenosyl-L-homocysteine (MNXM1102167; chebi:57856), C14H20N6O5S, charge 0, SMILES NC1=NC=NC2=C1N=CN2[C@@H]1O[C@H](CSCC[C@H]([NH3+])C(=O)[O-])[C@@H](O)[C@H]1O

The same reaction in each source database:
- Rhea 60908: a cytidine in tRNA + S-adenosyl-L-methionine = an N(3)-methylcytidine in tRNA + S-adenosyl-L-homocysteine + H(+)
